MNXR204162: reaction in the MetaNetX namespace

Reaction: R total 2 coenzyme A (MNXM1563868) + Lysophosphatidic acid (homo sapiens) (MNXM734214) = phosphatidate(2-) (MNXM1564049) + CoA (MNXM727276)
Not balanced or not checked.

The same reaction in each source database:
- VMH AGPAT1: 2 h + R total 2 coenzyme A + Lysophosphatidic Acid => Coenzyme A + phosphatidate(2-)
